# POLE
Organism: Homo sapiens
Identifier: Q07864
Protein name: DNA polymerase epsilon catalytic subunit A

Regulation collected from pathway and interaction resources:
POLE2 (DNA polymerase epsilon subunit 2) activates POLE [HINT, IntAct, SPIKE, Wang; PMID 10801849, 21705323, 28747437, 33961781, 34694004, 34700328, 32296183, 17145710]
ATM (Serine-protein kinase ATM) acts on POLE [SPIKE, Sparser; PMID 27235625, 17525332]
WHR1 (Winged helix repair factor 1) acts on POLE [HPRD, PhosphoPoint, SPIKE; PMID 14667819, 17145710]
POLA1 (DNA polymerase alpha catalytic subunit) activates POLE [HPRD, Wang; PMID 9563011]
Signalling regulators without a cited paper, each activates POLE: POLA2, PRIM1, PRIM2 [Wang]
ESR1 (Estrogen receptor) regulates transcription of POLE [HTRIdb; PMID 18414489]
Small molecules without a cited paper, each acts on POLE: 119182, 60750, 6253, 657237 [CancerDrugsDB]
Binding partners, no direction known: POLE3 [HINT, SPIKE; PMID 10801849, 21705323, 33961781, 17145710]; POLE4 [HINT, HPRD, SPIKE; PMID 10801849, 33961781, 17145710]; TOPBP1 [DIP, HPRD; PMID 11395493]

Intercellular roles and location: intracellular